Probably Not a TF - No evidence that it is a TF
Organism: Homo sapiens
Source: Lambert2018, tfcat annot

Members (5):
1. PAWR, RIPK4, SHH, TSC22D3, ZFP36L1